Major Intrinsic Protein (MIP)
Organism: Homo sapiens
Source: TCDB, family

Members (12):
AQP1, AQP10, AQP11, AQP12A, AQP2, AQP3, AQP4, AQP5, AQP6, AQP7, AQP8, AQP9